Ortholog: methyl-coenzyme M reductase subunit C
KEGG ortholog K03421
Symbol: mcrC

[Pathways]
* Methane metabolism (map00680)
* Metabolic pathways (map01100)
* Microbial metabolism in diverse environments (map01120)

[References]
* Ermler U et al. Crystal structure of methyl-coenzyme M reductase: the key enzyme of biological methane formation. Science 278:1457-62 (1997) PMID:9367957
